cathepsin H (EC 3.4.22.16): catalytic mechanism

Cathepsin H is a lysosomal cysteine protease, involved in intracellular protein degradation. It is the only known mono-aminopeptidase in the papain-like family and is reported to be involved in tumor metastasis. The enzyme is a relatively abundant protease involved in intracellular protein degradation. It has been proposed that the levels of Cathepsin increase during disease states. Cathepsin H is an aminopeptidase, cleaving a single N-terminal residue from a polypeptide chain. It has been shown that Cathepsin H also exhibits endopeptidase activity. The mature protein consists of three fragments; the N-terminal heavy and C-terminal light chains, and an octapeptide called the mini-chain.
Reference protein: Pro-cathepsin H, CTSH (O46427) of Sus scrofa (Pig)
Reaction: water (CHEBI:15377) + dipeptide zwitterion (CHEBI:90799) => 2 L-alpha-amino acid zwitterion (CHEBI:59869)

Mechanism proposal 1 (rating 3 of 3): The active site triad ( CYS 25, HIS 159, GLN 19) is found in a cleft found running across the top of the molecule. The backbone and sidechains of the catalytic residues are found at positions usual for a papain-like enzyme. The only exception is the HIS 159 imidazole ring which in contrasts to all other known structures of cysteine proteases - does not form a thiolate-imidazolium ion pair with CYS 25.
Step 1. 
References: Crystal structure of porcine cathepsin H determined at 2.1 å resolution: location of the mini-chain C-terminal carboxyl group defines cathepsin H aminopeptidase function (PMID:9493267); Cysteine cathepsins: from structure, function and regulation to new frontiers. (PMID:22024571); doi:10.1016/S0022-2836(02)01432-8

Catalytic residues:
- Gln135 (Gln19 in PDB 8pch chain A, CATH 3.90.70.10): electrostatic stabiliser
- Cys141 (Cys25 in PDB 8pch chain A, CATH 3.90.70.10): covalent catalysis, proton shuttle (general acid/base)
- His281 (His159 in PDB 8pch chain A, CATH 3.90.70.10): electrostatic stabiliser, proton shuttle (general acid/base)
